MNXR171543: reaction in the MetaNetX namespace

Reaction: NADH (MNXM10) + (11R)-dihydroartemisinate (MNXM11368) + 2 H(+) (MNXM1) = NAD(+) (MNXM8) + (11R)-dihydroartemisinic aldehyde (MNXM9378) + H2O (WATER)
Mass and charge balanced.

The same reaction in each source database:
- Rhea 60688: (11R)-dihydroartemisinic aldehyde + NAD(+) + H2O = (11R)-dihydroartemisinate + NADH + 2 H(+)
